MNXR118470: tRNA(Thr) (cytosine(32)-N(3))-methyltransferase

Reaction: an N3-methylcytosine32 in tRNASer (MNXM1091392) + S-adenosyl-L-homocysteine (MNXM1102167) = a cytosine32 in tRNASer (MNXM114617) + S-adenosyl-L-methionine (MNXM1363767)
Mass and charge balanced.
Compounds:
- an N3-methylcytosine32 in tRNASer (MNXM1091392; metacycM:N3-Methylcytosine-32-tRNA-Sers), C10H14N3O11P2*2, charge -1, SMILES [*]OP(=O)([O-])OC[C@H]1O[C@@H](N2C=CC(N)=[N+](C)C2=O)[C@H](O)[C@@H]1OP(=O)([O-])O[*]
- S-adenosyl-L-homocysteine (MNXM1102167; chebi:57856), C14H20N6O5S, charge 0, SMILES NC1=NC=NC2=C1N=CN2[C@@H]1O[C@H](CSCC[C@H]([NH3+])C(=O)[O-])[C@@H](O)[C@H]1O
- a cytosine32 in tRNASer (MNXM114617; metacycM:Cytosine-32-In-tRNAs-Sers), C9H11N3O11P2*2, charge -2, SMILES [*]OP(=O)([O-])OC[C@H]1O[C@@H](N2C=CC(N)=NC2=O)[C@H](O)[C@@H]1OP(=O)([O-])O[*]
- S-adenosyl-L-methionine (MNXM1363767; chebi:59789), C15H23N6O5S, charge 1, SMILES C[S+](CC[C@H]([NH3+])C(=O)[O-])C[C@H]1O[C@@H](N2C=NC3=C2N=CN=C3N)[C@H](O)[C@@H]1O
EC numbers: 2.1.1.268 (tRNA(Thr) (cytosine(32)-N(3))-methyltransferase)

The same reaction in each source database:
- MetaCyc RXN-13999: S-adenosyl-L-methionine + a cytosine32 in tRNASer => an N3-methylcytosine32 in tRNASer + S-adenosyl-L-homocysteine
